UV328
Danio rerio, Comparative Toxicogenomics Database, MeSH C000708458

UV328 results in increased expression of mRNA:
- casp3a, casp9, cat, cyld, drd1b, fgf10a, fgf6a, gpx1a, gria1a, gstm.1, il12a, map2k5, mapk14a, rigi, sod1, tnfa, tp53 (PMID 39884018)

UV328 results in decreased expression of mRNA:
- casp3a, casp6a, casp8, casp9, cat, ccnd1, ccnd2b, ccnd3, cdkn1a, gadd45ab, gpx1a, gstm.1, mapk13, mapk9, sod1, tp53 (PMID 37384941)

UV328 results in decreased expression of protein:
- gadd45ab, mapk14a, tp53 (PMID 37384941)

UV328 results in increased activity of protein:
- cat, gpx1a (PMID 39884018)

Effects on cell and tissue processes:
- UV328 results in decreased embryo development, in Embryo, Nonmammalian, Yolk Sac (PMID 39884018)
- UV328 results in decreased embryo development ending in birth or egg hatching, in Embryo, Nonmammalian (PMID 39884018)
- UV328 results in increased embryo development ending in birth or egg hatching, in Embryo, Nonmammalian (PMID 37384941)
- UV328 results in decreased embryonic eye morphogenesis, in Embryo, Nonmammalian, Eye (PMID 39884018)
- UV328 results in decreased larval development, in Embryo, Nonmammalian, Yolk Sac (PMID 39884018)
- UV328 results in decreased liver development, in Embryo, Nonmammalian, Liver (PMID 39884018)
- UV328 results in decreased mitotic G1 phase, in Embryo, Nonmammalian (PMID 37384941)
- UV328 results in increased negative regulation of mitotic cell cycle, in Embryo, Nonmammalian (PMID 37384941)
- [UV328 results in increased positive regulation of reactive oxygen species biosynthetic process] which results in increased abundance of Reactive Oxygen Species, in Embryo, Nonmammalian (PMID 39884018)
- UV328 affects regulation of gene expression, in Embryo, Nonmammalian (PMID 37384941, 39884018)
- UV328 affects regulation of heart contraction, in Embryo, Nonmammalian, Heart (PMID 39884018)
- UV328 results in increased regulation of heart rate, in Embryo, Nonmammalian, Heart (PMID 37384941)
